Gut–Kidney Axis in Chronic Kidney disease (CKD)-Associated Colorectal Carcinogenesis
Indoxyl Sulfate in the Gut–Kidney Axis: Pathophysiology and Clinical Significance in CKD-Associated Colorectal Cancer. Hidehisa Shimizu, et al. Toxins (Basel). 2026 Feb;18(2). PMC12944506, F1

The Gut–Kidney Axis in Chronic Kidney disease (CKD)-Associated Colorectal Carcinogenesis. Molecular Mechanisms of Microbial Metabolite-Induced Colorectal Carcinogenesis. Signaling Pathways Activated by Systemic Indoxyl Sulfate and Local Indole in Colorectal Cancer (CRC) Cells. Uremic toxins and microbial metabolites activate two key pro-proliferative signaling pathways in CRC cells. (1) Systemic Indoxyl Sulfate and local indole (entering via a probenecid-sensitive transporter) act as Aryl Hydrocarbon Receptor (AhR) ligands, promoting c-Myc transcription (AhR pathway). (2) Systemic Indoxyl Sulfate activates the proto-oncogene Akt, leading to β-catenin stabilization and subsequent c-Myc upregulation (Akt pathway). Evidence suggests potential crosstalk, with Akt activation possibly enhancing AhR-mediated transcription. Both pathways contribute to Epidermal Growth Factor Receptor (EGFR) upregulation, increasing sensitivity to EGF and further promoting proliferation. Inhibitors targeting AhR (CH223191) and Akt (MK2206) can suppress these effects. (Note: Key experiments demonstrating these pathways, including EGFR upregulation, utilized the HCT-116 cell line, which harbors a KRAS mutation.) Anti-EGFR therapies are generally ineffective against KRAS-mutated tumors; thus, caution is required when interpreting potential therapeutic implications of EGFR targeting. The direct effect of local indole on c-Myc upregulation in this specific context is a hypothetical pathway proposed for future investigations
